Curated chemical-gene interactions, Comparative Toxicogenomics Database
Organism: Homo sapiens

Interactions in context:
- the compound inhibits the reaction [ABCC4 protein results in increased transport of Methotrexate] (PMID 11856762)

Compound: 4-nitrophenylglucuronide (MeSH C002730)
